PFDN5: innate immunity interactions
Curated in InnateDB. Organism: Homo sapiens.

- IKBKG interacts with PFDN5 (physical association). protein array, PMID 20098747